pyrazolanthrone (part 3 of 5)
Homo sapiens, Comparative Toxicogenomics Database, MeSH C432165

- pyrazolanthrone inhibits the reaction [Tetradecanoylphorbol Acetate results in increased expression of ITGB3 protein] (PMID 20523355)
- pyrazolanthrone promotes the reaction [THPO protein results in increased expression of ITGB3 protein] (PMID 20523355)
- [2-(2-amino-3-methoxyphenyl)-4H-1-benzopyran-4-one co-treated with 4-(4-fluorophenyl)-2-(4-hydroxyphenyl)-5-(4-pyridyl)imidazole co-treated with pyrazolanthrone] inhibits the reaction [lipopolysaccharide, Escherichia coli O111 B4 affects the localization of JUN protein] (PMID 22020770)
- pyrazolanthrone inhibits the reaction [2-(1'H-indole-3'-carbonyl)thiazole-4-carboxylic acid methyl ester results in increased phosphorylation of JUN protein] (PMID 24469321)
- pyrazolanthrone inhibits the reaction [2,5-diaziridinyl-3-(hydroxymethyl)-6-methyl-1,4-benzoquinone analog results in increased expression of JUN protein modified form] (PMID 26630137)
- pyrazolanthrone inhibits the reaction [2-aminodiphenyl results in increased expression of and results in increased phosphorylation of JUN protein] (PMID 23836369)
- pyrazolanthrone inhibits the reaction [8-bromo-7-methoxychrysin results in increased expression of JUN protein] (PMID 20632440)
- pyrazolanthrone inhibits the reaction [Acetaminophen results in increased phosphorylation of JUN protein] (PMID 33959992)
- pyrazolanthrone inhibits the reaction [Arsenic Trioxide results in increased expression of JUN protein] (PMID 18633430)
- pyrazolanthrone inhibits the reaction [Benzo(a)pyrene results in increased expression of JUN protein] (PMID 16041517)
- pyrazolanthrone inhibits the reaction [Bortezomib results in increased phosphorylation of JUN protein] (PMID 12393500, 16357177)
- pyrazolanthrone inhibits the reaction [Cadmium results in increased phosphorylation of JUN protein] (PMID 26514923)
- pyrazolanthrone inhibits the reaction [Chloramphenicol results in increased phosphorylation of JUN protein] (PMID 20338993)
- pyrazolanthrone inhibits the reaction [Cisplatin results in increased phosphorylation of JUN protein] (PMID 12663670)
- pyrazolanthrone inhibits the reaction [diethyl maleate results in increased expression of JUN protein modified form] (PMID 30261343)
- pyrazolanthrone inhibits the reaction [[Disulfiram co-treated with Copper co-treated with Doxorubicin] results in increased phosphorylation of and results in increased expression of JUN protein] (PMID 21911303)
- pyrazolanthrone inhibits the reaction [Estradiol results in increased phosphorylation of JUN protein] (PMID 15930183)
- pyrazolanthrone inhibits the reaction [[Ethacrynic Acid co-treated with Arsenic Trioxide] results in increased phosphorylation of JUN protein] (PMID 23082001)
- pyrazolanthrone inhibits the reaction [Fenretinide results in increased phosphorylation of JUN protein] (PMID 16407847)
- pyrazolanthrone inhibits the reaction [FSL-1 lipoprotein, synthetic results in increased phosphorylation of JUN protein] (PMID 25200491)
- pyrazolanthrone inhibits the reaction [hydroquinone results in increased phosphorylation of JUN protein] (PMID 23791922)
- pyrazolanthrone inhibits the reaction [Leflunomide results in increased phosphorylation of JUN protein] (PMID 28988120)
- pyrazolanthrone inhibits the reaction [Lipopolysaccharides results in increased phosphorylation of JUN protein] (PMID 24967690, 33677747)
- pyrazolanthrone inhibits the reaction [Methyl Methanesulfonate results in increased phosphorylation of JUN protein] (PMID 16061660)
- pyrazolanthrone inhibits the reaction [MIF protein results in increased phosphorylation of JUN protein] (PMID 16872482)
- pyrazolanthrone inhibits the reaction [Morphine results in increased phosphorylation of and results in increased activity of JUN protein] (PMID 19292871)
- pyrazolanthrone inhibits the reaction [O(2)-(2,4-dinitrophenyl) 1-((4-ethoxycarbonyl)piperazin-1-yl)diazen-1-ium-1,2-diolate results in increased phosphorylation of JUN protein] (PMID 22003962)
- pyrazolanthrone inhibits the reaction [Paraquat results in increased activity of JUN protein] (PMID 28474156)
- pyrazolanthrone inhibits the reaction [Pulsatilla saponin D results in increased phosphorylation of JUN protein] (PMID 39954838)
- pyrazolanthrone inhibits the reaction [Quercetin affects the localization of JUN protein] (PMID 21165570)
- pyrazolanthrone inhibits the reaction [[Quercetin co-treated with mibolerone] results in increased phosphorylation of JUN protein] (PMID 20148354)
- pyrazolanthrone inhibits the reaction [Silicon Dioxide results in increased phosphorylation of JUN protein] (PMID 35689653)
- pyrazolanthrone inhibits the reaction [Simvastatin results in increased phosphorylation of JUN protein] (PMID 17125918)
- pyrazolanthrone inhibits the reaction [sodium arsenite results in decreased expression of JUN protein modified form] (PMID 23219847)
- pyrazolanthrone inhibits the reaction [sodium arsenite results in increased activity of JUN protein] (PMID 23219847)
- pyrazolanthrone inhibits the reaction [sodium arsenite results in increased phosphorylation of JUN protein] (PMID 15028728)
- pyrazolanthrone inhibits the reaction [[Sorafenib co-treated with Vitamin K 1] results in increased phosphorylation of JUN protein] (PMID 20301194)
- pyrazolanthrone inhibits the reaction [Sorafenib results in increased expression of JUN mRNA] (PMID 21062976)
- pyrazolanthrone inhibits the reaction [Sorafenib results in increased expression of JUN protein] (PMID 21062976)
- pyrazolanthrone inhibits the reaction [Tetrachlorodibenzodioxin results in increased phosphorylation of JUN protein] (PMID 15019843, 24469321)
- pyrazolanthrone inhibits the reaction [Tetradecanoylphorbol Acetate affects the localization of JUN protein] (PMID 30133131)
- pyrazolanthrone inhibits the reaction [TNF protein results in increased expression of JUN mRNA] (PMID 15322261)
- pyrazolanthrone inhibits the reaction [TNF protein results in increased phosphorylation of JUN protein] (PMID 19812349)
- pyrazolanthrone inhibits the reaction [Tretinoin results in increased phosphorylation of JUN protein] (PMID 30709899)
- pyrazolanthrone inhibits the reaction [Zinc Oxide affects the localization of JUN protein] (PMID 22166487)
- pyrazolanthrone inhibits the reaction [Zinc Oxide results in increased phosphorylation of and results in increased activity of JUN protein] (PMID 22166487)
- [pyrazolanthrone results in decreased phosphorylation of JUN protein] inhibits the reaction [JUN protein binds to TOP1 protein] (PMID 15923621)
- [U 0126 co-treated with pyrazolanthrone] inhibits the reaction [2-aminodiphenyl results in increased phosphorylation of and results in increased expression of JUN protein] (PMID 22288910)
- pyrazolanthrone inhibits the reaction [2-tert-butylhydroquinone results in increased phosphorylation of JUND protein] (PMID 24830941)
- pyrazolanthrone inhibits the reaction [pachastrissamine analog promotes the reaction [KEAP1 protein binds to SQSTM1 protein]] (PMID 35123989)
- Arachidonic Acid inhibits the reaction [pyrazolanthrone results in decreased expression of KLF6 mRNA] (PMID 22486562)
- pyrazolanthrone inhibits the reaction [Quercetin results in increased expression of LDLR mRNA] (PMID 22388943)
- pyrazolanthrone inhibits the reaction [Quercetin results in increased expression of LDLR protein] (PMID 22388943)
- pyrazolanthrone inhibits the reaction [butein results in increased lipidation of MAP1LC3B protein] (PMID 35130734)
- pyrazolanthrone promotes the reaction [sodium arsenite results in increased expression of and results in increased lipidation of MAP1LC3B protein] (PMID 34861471)
- pyrazolanthrone inhibits the reaction [[MAP2K6 gene mutant form results in increased activity of MAP2K6 protein] which results in increased susceptibility to Tetradecanoylphorbol Acetate] (PMID 27278863, 27278863)
- pyrazolanthrone inhibits the reaction [[MAP3K1 gene mutant form results in increased activity of MAP3K1 protein] which results in increased susceptibility to Tetradecanoylphorbol Acetate] (PMID 27278863, 27278863)
- pyrazolanthrone inhibits the reaction [Benzo(a)pyrene results in increased phosphorylation of MAPK1 protein] (PMID 26359795)
- pyrazolanthrone inhibits the reaction [Diclofenac results in increased phosphorylation of MAPK1 protein] (PMID 26609140)
- pyrazolanthrone inhibits the reaction [honokiol results in increased phosphorylation of MAPK1 protein] (PMID 33550458)
- pyrazolanthrone inhibits the reaction [sanguinarine results in increased phosphorylation of MAPK1 protein] (PMID 19135517)
- pyrazolanthrone inhibits the reaction [cinnamaldehyde results in increased phosphorylation of MAPK14 protein] (PMID 15964311)
- pyrazolanthrone inhibits the reaction [Benzo(a)pyrene results in increased phosphorylation of MAPK3 protein] (PMID 26359795)
- pyrazolanthrone inhibits the reaction [Diclofenac results in increased phosphorylation of MAPK3 protein] (PMID 26609140)
- pyrazolanthrone inhibits the reaction [honokiol results in increased phosphorylation of MAPK3 protein] (PMID 33550458)
- pyrazolanthrone inhibits the reaction [sanguinarine results in increased phosphorylation of MAPK3 protein] (PMID 19135517)
- pyrazolanthrone inhibits the reaction [5-((4-methylphenyl)methylene)-2-(phenylamino)-4(5H)-thiazolone results in increased phosphorylation of MAPK8 protein] (PMID 15831436)
- pyrazolanthrone inhibits the reaction [8-bromo-7-methoxychrysin results in increased phosphorylation of and results in increased activity of MAPK8 protein] (PMID 20632440)
- pyrazolanthrone inhibits the reaction [Acetaminophen results in increased phosphorylation of MAPK8 protein] (PMID 33959992)
- pyrazolanthrone inhibits the reaction [arsenic trichloride results in increased phosphorylation of MAPK8 protein] (PMID 22696236)
- pyrazolanthrone inhibits the reaction [Arsenic Trioxide results in increased phosphorylation of MAPK8 protein] (PMID 18412143, 20534739, 31734849)
- pyrazolanthrone inhibits the reaction [Benzo(a)pyrene results in increased expression of MAPK8 protein] (PMID 16041517)
- pyrazolanthrone inhibits the reaction [benzyl isothiocyanate results in increased phosphorylation of MAPK8 protein] (PMID 31587482)
- pyrazolanthrone inhibits the reaction [bisphenol A results in increased phosphorylation of MAPK8 protein] (PMID 38372072)
- pyrazolanthrone inhibits the reaction [Cadmium Chloride results in increased phosphorylation of MAPK8 protein] (PMID 21219922)
- pyrazolanthrone inhibits the reaction [cinnamaldehyde results in increased phosphorylation of MAPK8 protein] (PMID 15964311)
- pyrazolanthrone inhibits the reaction [[Clioquinol co-treated with Copper] results in increased phosphorylation of MAPK8 protein] (PMID 16648635)
- pyrazolanthrone inhibits the reaction [cordycepin results in increased phosphorylation of MAPK8 protein] (PMID 28099944)
- pyrazolanthrone inhibits the reaction [diethyl maleate results in increased expression of MAPK8 protein modified form] (PMID 30261343)
- pyrazolanthrone inhibits the reaction [dracorhodin analog results in increased phosphorylation of MAPK8 protein] (PMID 16864444)
- pyrazolanthrone inhibits the reaction [glycine-extended gastrin 17 results in increased phosphorylation of MAPK8 protein] (PMID 16442704)
- pyrazolanthrone inhibits the reaction [Lipopolysaccharides results in increased phosphorylation of MAPK8 protein] (PMID 36849798)
- pyrazolanthrone inhibits the reaction [LY 293111 results in increased expression of MAPK8 protein modified form] (PMID 16151469)
- pyrazolanthrone inhibits the reaction [mevastatin results in increased phosphorylation of MAPK8 protein] (PMID 39431643)
- pyrazolanthrone inhibits the reaction [nickel sulfate results in increased phosphorylation of MAPK8 protein] (PMID 18495191)
- pyrazolanthrone inhibits the reaction [o,p'-DDT results in increased phosphorylation of MAPK8 protein] (PMID 20678559)
- pyrazolanthrone inhibits the reaction [Oxidopamine results in increased phosphorylation of MAPK8 protein] (PMID 31176653)
- pyrazolanthrone inhibits the reaction [pachastrissamine analog results in increased phosphorylation of MAPK8 protein] (PMID 35123989)
- pyrazolanthrone inhibits the reaction [Paraquat results in increased phosphorylation of MAPK8 protein] (PMID 28474156)
- pyrazolanthrone inhibits the reaction [Plant Extracts results in increased phosphorylation of MAPK8 protein] (PMID 20206247)
- pyrazolanthrone inhibits the reaction [polyphyllin I results in increased phosphorylation of MAPK8 protein] (PMID 31421117)
- pyrazolanthrone inhibits the reaction [Pulsatilla saponin D results in increased phosphorylation of MAPK8 protein] (PMID 39954838)
- pyrazolanthrone inhibits the reaction [Resveratrol results in increased phosphorylation of MAPK8 protein] (PMID 18347188)
- pyrazolanthrone inhibits the reaction [rhoifolin results in increased expression of and results in increased phosphorylation of MAPK8 protein] (PMID 35383226)
- pyrazolanthrone inhibits the reaction [sanguinarine results in increased phosphorylation of MAPK8 protein] (PMID 19135517)
- pyrazolanthrone inhibits the reaction [Silicon Dioxide results in increased phosphorylation of MAPK8 protein] (PMID 35689653)
- pyrazolanthrone inhibits the reaction [Silybin results in increased phosphorylation of MAPK8 protein] (PMID 16777994)
- pyrazolanthrone inhibits the reaction [[Sirolimus co-treated with 7-hydroxystaurosporine] results in increased phosphorylation of MAPK8 protein] (PMID 15767555)
- pyrazolanthrone inhibits the reaction [Sodium Selenite results in increased phosphorylation of and results in increased activity of MAPK8 protein] (PMID 18728404)
- pyrazolanthrone inhibits the reaction [Tetradecanoylphorbol Acetate promotes the reaction [Arsenic Trioxide results in increased phosphorylation of and results in increased activity of MAPK8 protein]] (PMID 14610070)
- pyrazolanthrone inhibits the reaction [TNF protein results in increased phosphorylation of MAPK8 protein] (PMID 15322261)
- pyrazolanthrone inhibits the reaction [Toluene 2,4-Diisocyanate results in increased phosphorylation of MAPK8 protein] (PMID 33075463)
- pyrazolanthrone inhibits the reaction [tricarbonyldichlororuthenium (II) dimer results in increased phosphorylation of MAPK8 protein] (PMID 26385185)
- pyrazolanthrone promotes the reaction [dehydrocrenatidine results in decreased phosphorylation of MAPK8 protein] (PMID 34076342)
- pyrazolanthrone inhibits the reaction [5-((4-methylphenyl)methylene)-2-(phenylamino)-4(5H)-thiazolone results in increased phosphorylation of MAPK9 protein] (PMID 15831436)
- pyrazolanthrone inhibits the reaction [arsenic trichloride results in increased phosphorylation of MAPK9 protein] (PMID 22696236)
- pyrazolanthrone inhibits the reaction [Arsenic Trioxide results in increased phosphorylation of MAPK9 protein] (PMID 18412143)
- pyrazolanthrone inhibits the reaction [diethyl maleate results in increased expression of MAPK9 protein modified form] (PMID 30261343)
- pyrazolanthrone inhibits the reaction [LY 293111 results in increased expression of MAPK9 protein modified form] (PMID 16151469)
- pyrazolanthrone inhibits the reaction [mevastatin results in increased phosphorylation of MAPK9 protein] (PMID 39431643)
- pyrazolanthrone inhibits the reaction [o,p'-DDT results in increased phosphorylation of MAPK9 protein] (PMID 20678559)
- pyrazolanthrone inhibits the reaction [Paraquat results in increased phosphorylation of MAPK9 protein] (PMID 28474156)
- pyrazolanthrone inhibits the reaction [Plant Extracts results in increased phosphorylation of MAPK9 protein] (PMID 20206247)
- pyrazolanthrone inhibits the reaction [polyphyllin I results in increased phosphorylation of MAPK9 protein] (PMID 31421117)
- pyrazolanthrone inhibits the reaction [Resveratrol results in increased phosphorylation of MAPK9 protein] (PMID 18347188)
- pyrazolanthrone inhibits the reaction [sanguinarine results in increased phosphorylation of MAPK9 protein] (PMID 19135517)
- pyrazolanthrone inhibits the reaction [Silicon Dioxide results in increased phosphorylation of MAPK9 protein] (PMID 35689653)
- pyrazolanthrone inhibits the reaction [Silybin results in increased phosphorylation of MAPK9 protein] (PMID 16777994)
- pyrazolanthrone inhibits the reaction [Sodium Selenite results in increased phosphorylation of and results in increased activity of MAPK9 protein] (PMID 18728404)
- pyrazolanthrone inhibits the reaction [TNF protein results in increased phosphorylation of MAPK9 protein] (PMID 15322261)
- pyrazolanthrone inhibits the reaction [Toluene 2,4-Diisocyanate results in increased phosphorylation of MAPK9 protein] (PMID 33075463)
- pyrazolanthrone inhibits the reaction [tricarbonyldichlororuthenium (II) dimer results in increased phosphorylation of MAPK9 protein] (PMID 26385185)
- pyrazolanthrone promotes the reaction [dehydrocrenatidine results in decreased phosphorylation of MAPK9 protein] (PMID 34076342)
- pyrazolanthrone inhibits the reaction [Arsenic Trioxide promotes the reaction [Ethacrynic Acid results in decreased expression of MCL1 protein]] (PMID 23082001)
- pyrazolanthrone promotes the reaction [usnic acid results in decreased expression of MCL1 protein] (PMID 25078063)
- pyrazolanthrone inhibits the reaction [trichostatin A results in decreased expression of MCM2 protein] (PMID 23770000)
- pyrazolanthrone inhibits the reaction [MIF protein results in increased phosphorylation of PRKCD protein] (PMID 16872482)
- pyrazolanthrone affects the reaction [arsenic trichloride affects the expression of MIR21 mRNA] (PMID 24434654)
- pyrazolanthrone inhibits the reaction [2-(1'H-indole-3'-carbonyl)thiazole-4-carboxylic acid methyl ester results in increased expression of and results in increased activity of MMP1 protein] (PMID 24469321)
- pyrazolanthrone inhibits the reaction [Tetrachlorodibenzodioxin results in increased expression of and results in increased activity of MMP1 protein] (PMID 24469321)
- pyrazolanthrone inhibits the reaction [Tetradecanoylphorbol Acetate results in increased expression of MMP1 protein] (PMID 20004183)
- pyrazolanthrone inhibits the reaction [Chloramphenicol results in increased expression of MMP13 mRNA] (PMID 20338993)
- pyrazolanthrone inhibits the reaction [S100A4 protein results in increased expression of MMP13 protein] (PMID 16948116)
- pyrazolanthrone inhibits the reaction [Tetradecanoylphorbol Acetate results in increased expression of MMP13 protein] (PMID 20004183)
- pyrazolanthrone inhibits the reaction [Acrolein results in increased expression of MMP14 mRNA] (PMID 19661247)
- pyrazolanthrone inhibits the reaction [mangostin analog results in decreased expression of MMP2 protein] (PMID 28722351)
- pyrazolanthrone inhibits the reaction [Resveratrol results in decreased expression of MMP2] (PMID 24841706)
- pyrazolanthrone inhibits the reaction [Tetradecanoylphorbol Acetate results in increased activity of MMP2 protein] (PMID 20599481)
- pyrazolanthrone inhibits the reaction [Tetradecanoylphorbol Acetate results in increased expression of MMP2 mRNA] (PMID 20599481)
- pyrazolanthrone inhibits the reaction [thymoquinone results in decreased expression of MMP2 protein] (PMID 27060453)
- pyrazolanthrone promotes the reaction [dehydrocrenatidine results in decreased expression of MMP2 protein] (PMID 34076342)
- pyrazolanthrone promotes the reaction [Resveratrol results in decreased expression of and results in decreased activity of MMP2 protein] (PMID 25605016)
- pyrazolanthrone inhibits the reaction [2,2',4,6,6'-pentachlorobiphenyl results in increased expression of MMP3 mRNA] (PMID 16778083)
- pyrazolanthrone inhibits the reaction [Citrinin results in increased expression of MMP3 mRNA] (PMID 19361540)
- pyrazolanthrone inhibits the reaction [Tetradecanoylphorbol Acetate results in increased expression of MMP3 protein] (PMID 20004183)
- [kahweol acetate co-treated with pyrazolanthrone] inhibits the reaction [Tetradecanoylphorbol Acetate results in increased secretion of and results in increased activity of MMP9 protein] (PMID 30590137)
- pyrazolanthrone affects the reaction [TNF protein results in increased expression of MMP9 protein] (PMID 22926441)
- pyrazolanthrone inhibits the reaction [Cadmium results in increased expression of MMP9 mRNA] (PMID 26514923)
- pyrazolanthrone inhibits the reaction [FSL-1 lipoprotein, synthetic results in increased expression of MMP9 mRNA] (PMID 25200491)
- pyrazolanthrone inhibits the reaction [FSL-1 lipoprotein, synthetic results in increased secretion of MMP9 protein] (PMID 25200491)
- pyrazolanthrone inhibits the reaction [hydroquinone results in increased secretion of MMP9 protein] (PMID 26807887)
- pyrazolanthrone inhibits the reaction [mangostin analog results in decreased expression of MMP9 protein] (PMID 28722351)
- pyrazolanthrone inhibits the reaction [Resveratrol results in decreased expression of MMP9] (PMID 24841706)
- pyrazolanthrone inhibits the reaction [tetrabromobisphenol A results in increased expression of MMP9 mRNA] (PMID 30766661)
- pyrazolanthrone inhibits the reaction [Tetradecanoylphorbol Acetate results in increased activity of MMP9 protein] (PMID 19447859)
- pyrazolanthrone inhibits the reaction [Tetradecanoylphorbol Acetate results in increased expression of MMP9 mRNA] (PMID 30133131)
- pyrazolanthrone inhibits the reaction [Tetradecanoylphorbol Acetate results in increased expression of MMP9 protein] (PMID 30133131)
- pyrazolanthrone inhibits the reaction [Tetradecanoylphorbol Acetate results in increased secretion of and results in increased activity of MMP9 protein] (PMID 20152819, 30590137)
- pyrazolanthrone inhibits the reaction [Tetradecanoylphorbol Acetate results in increased secretion of MMP9 protein] (PMID 21354279)
- pyrazolanthrone inhibits the reaction [thymoquinone results in decreased expression of MMP9 protein] (PMID 27060453)
- pyrazolanthrone inhibits the reaction [TNF protein results in increased expression of and results in increased activity of MMP9 protein] (PMID 22705379)
- pyrazolanthrone promotes the reaction [ovatodiolide results in decreased activity of MMP9 protein] (PMID 22033475)
- pyrazolanthrone inhibits the reaction [o,p'-DDT results in increased expression of MUC5AC mRNA] (PMID 34167450)
- pyrazolanthrone inhibits the reaction [Paraquat results in increased expression of MUC5AC mRNA] (PMID 25177032)
- pyrazolanthrone inhibits the reaction [polyhexamethyleneguanidine results in increased expression of MUC5AC mRNA] (PMID 30935901)
- pyrazolanthrone inhibits the reaction [polyhexamethyleneguanidine results in increased expression of MUC5AC protein] (PMID 30935901)
- pyrazolanthrone inhibits the reaction [Tobacco Smoke Pollution results in increased expression of MUC5AC mRNA] (PMID 21544845)
- pyrazolanthrone inhibits the reaction [Tobacco Smoke Pollution results in increased expression of MUC5AC protein] (PMID 21544845)
- pyrazolanthrone promotes the reaction [[Smoke results in increased abundance of Particulate Matter] which results in increased expression of MUC5AC mRNA] (PMID 31944254)
- MYC affects the reaction [pyrazolanthrone results in increased expression of MYC protein] (PMID 15034932)
- MYC affects the reaction [pyrazolanthrone results in increased expression of TP53 protein] (PMID 15034932)
- pyrazolanthrone inhibits the reaction [sodium arsenite results in increased expression of MYC protein] (PMID 24675390)
- pyrazolanthrone inhibits the reaction [3-hydroxy-4-prenyl-5-methoxystilbene-2-carboxylic acid results in increased activity of NFE2L2 protein] (PMID 23535287)
- pyrazolanthrone inhibits the reaction [3-O-caffeoyl-1-methylquinic acid affects the localization of NFE2L2 protein] (PMID 16631525)
- pyrazolanthrone inhibits the reaction [mevastatin results in increased phosphorylation of NFE2L2 protein] (PMID 39431643)
- pyrazolanthrone affects the reaction [sodium arsenite affects the expression of NFKB1 protein] (PMID 29528074)
- pyrazolanthrone inhibits the reaction [Bee Venoms inhibits the reaction [Lipopolysaccharides results in increased localization of NFKB1 protein]] (PMID 18507870)
- pyrazolanthrone inhibits the reaction [Bee Venoms inhibits the reaction [Nitroprusside results in increased localization of NFKB1 protein]] (PMID 18507870)
- pyrazolanthrone inhibits the reaction [Melitten inhibits the reaction [Lipopolysaccharides results in increased localization of NFKB1 protein]] (PMID 18507870)
- pyrazolanthrone inhibits the reaction [Melitten inhibits the reaction [Nitroprusside results in increased localization of NFKB1 protein]] (PMID 18507870)
- pyrazolanthrone inhibits the reaction [1,2,5,8-tetrahydroxy anthraquinone results in increased expression of NFKBIA protein] (PMID 33030807)
- pyrazolanthrone inhibits the reaction [Bee Venoms inhibits the reaction [Lipopolysaccharides results in increased phosphorylation of NFKBIA protein]] (PMID 18507870)
- pyrazolanthrone inhibits the reaction [Melitten inhibits the reaction [Lipopolysaccharides results in increased phosphorylation of NFKBIA protein]] (PMID 18507870)
- pyrazolanthrone inhibits the reaction [Melitten inhibits the reaction [Nitroprusside results in increased phosphorylation of NFKBIA protein]] (PMID 18507870)
- pyrazolanthrone inhibits the reaction [Edaravone results in increased expression of NGF mRNA] (PMID 19954754)
- pyrazolanthrone inhibits the reaction [Edaravone results in increased expression of NGF protein] (PMID 19954754)
- pyrazolanthrone inhibits the reaction [[Cadmium Chloride results in increased abundance of Cadmium] which results in increased expression of NLRP3 protein] (PMID 34510229)
- pyrazolanthrone inhibits the reaction [[Lipopolysaccharides results in increased expression of NOS2 protein] which results in increased chemical synthesis of Nitric Oxide] (PMID 18507870)
- pyrazolanthrone inhibits the reaction [[Nitroprusside results in increased expression of NOS2 protein] which results in increased chemical synthesis of Nitric Oxide] (PMID 18507870)
- pyrazolanthrone inhibits the reaction [Tetradecanoylphorbol Acetate results in increased expression of NOS2 protein] (PMID 20004183)
- pyrazolanthrone inhibits the reaction [pachastrissamine analog affects the expression of NQO1 protein] (PMID 35123989)
- pyrazolanthrone inhibits the reaction [Fenofibrate results in increased expression of NR0B2 mRNA] (PMID 19593819)
- pyrazolanthrone inhibits the reaction [1,4-naphthoquinone analog results in increased cleavage of PARP1 protein] (PMID 30871965)
- pyrazolanthrone inhibits the reaction [3-oxo-29-noroleana-1,9(11),12-trien-2,20-dicarbonitrile results in increased cleavage of PARP1 protein] (PMID 24036456)
- pyrazolanthrone inhibits the reaction [[Arsenic Trioxide co-treated with Ethacrynic Acid] results in increased cleavage of PARP1 protein] (PMID 23082001)
- pyrazolanthrone inhibits the reaction [Arsenic Trioxide results in increased cleavage of PARP1 protein] (PMID 16328441)
- pyrazolanthrone inhibits the reaction [[cholix toxin, Vibrio cholerae co-treated with TNF protein] results in increased cleavage of PARP1 protein] (PMID 28087840)
- pyrazolanthrone inhibits the reaction [coronarin D results in increased expression of PARP1 protein modified form] (PMID 29968959)
- pyrazolanthrone inhibits the reaction [dehydroxymethylepoxyquinomicin results in increased cleavage of PARP1 protein] (PMID 15501958)
- pyrazolanthrone inhibits the reaction [Docetaxel results in increased cleavage of PARP1 protein] (PMID 14724571)
- pyrazolanthrone inhibits the reaction [Fenretinide results in increased cleavage of PARP1 protein] (PMID 16407847)
- pyrazolanthrone inhibits the reaction [Fingolimod Hydrochloride results in increased cleavage of PARP1 protein] (PMID 25939952)
- pyrazolanthrone inhibits the reaction [isoliensinine results in increased cleavage of PARP1 protein] (PMID 26219228)
- pyrazolanthrone inhibits the reaction [licochalcone B results in increased expression of PARP1 protein] (PMID 35948134)
- pyrazolanthrone inhibits the reaction [luteolin-7-glucoside results in increased cleavage of PARP1 protein] (PMID 34165247)
- pyrazolanthrone inhibits the reaction [LY 293111 results in increased cleavage of PARP1 protein] (PMID 16151469)
- pyrazolanthrone inhibits the reaction [morusin results in increased cleavage of PARP1 protein] (PMID 33035517)
- pyrazolanthrone inhibits the reaction [Oxidopamine results in increased cleavage of PARP1 protein] (PMID 25446857)
- pyrazolanthrone inhibits the reaction [polyphyllin I results in increased expression of PARP1 protein modified form] (PMID 31421117)
- pyrazolanthrone inhibits the reaction [Quercetin results in increased cleavage of PARP1 protein] (PMID 21165570)
- pyrazolanthrone inhibits the reaction [Rotenone results in increased cleavage of PARP1 protein] (PMID 19777565)
- pyrazolanthrone inhibits the reaction [[Sulindac co-treated with Arsenic Trioxide] results in increased cleavage of PARP1 protein] (PMID 18281123)
- pyrazolanthrone promotes the reaction [dihydromyricetin results in increased cleavage of PARP1 protein] (PMID 27539140)
- pyrazolanthrone promotes the reaction [pachastrissamine analog results in increased cleavage of PARP1 protein] (PMID 35123989)
- pyrazolanthrone promotes the reaction [picrasidine I results in increased expression of PARP1 protein modified form] (PMID 34894061)
- pyrazolanthrone results in increased susceptibility to [[TNFSF10 protein co-treated with kahweol acetate] results in increased cleavage of PARP1 protein] (PMID 20403343)
